A lipid-related gene of Drosophila melanogaster (LIPID MAPS Proteome Database).

Catalytic Activity: sn-glycerol 3-phosphate + NAD(+) = glycerone phosphate + NADH.
Similarity: Belongs to the NAD-dependent glycerol-3-phosphate dehydrogenase family.
GO function: glycerol-3-phosphate dehydrogenase [NAD+] activity (IEA); glycerol-3-phosphate dehydrogenase [NAD(P)+] activity (IEA); glycerol-3-phosphate dehydrogenase [NADP+] activity (IEA); NAD binding (IEA); sn-glycerol-3-phosphate:ubiquinone-8 oxidoreductase activity (IEA)
GO process: carbohydrate metabolic process (IEA); glycerol-3-phosphate catabolic process (IEA)
GO component: glycerol-3-phosphate dehydrogenase complex (IEA)
Domains: 6-phosphogluconate dehydrogenase, C-terminal-like; Dehydrogenase, multihelical; Glycerol-3-phosphate dehydrogenase, NAD-dependent; Glycerol-3-phosphate dehydrogenase, NAD-dependent, C-terminal; Glycerol-3-phosphate dehydrogenase, NAD-dependent, N-terminal; Glycerol-3-phosphate dehydrogenase, NAD-dependent, eukaryotic; NAD(P)-binding domain

Together, these records describe Gpdh, Glycerol 3 phosphate dehydrogenase (Drosophila melanogaster).